IGF2R (Homo sapiens): relations recorded in PhosphoSitePlus

IGF2R has its phosphorylation controlled by CSNK2A1 [PMID 8318012, 16674116, 17081983, 17494752, 18187866, 18220336 and 58 more].